Pathway figure: Reduced RBPMS Levels Promote Cell Proliferation and Decrease Cisplatin Sensitivity in Ovarian Cancer Cells
Paper: PMC8745614
Possible Homo sapiens genes, matched automatically to the figure's text: CP, RELB, MAP3K14, PTEN, EFNB2
